Pathway figure: D-LA biosynthetic pathway in engineered S
Paper: Factors Affecting D-Lactic Acid Production by Flocculant Saccharomyces cerevisiae Under Non-Neutralizing Conditions. Dianti Rahmasari, et al. Microorganisms. 2025 Mar;13(3). PMC11944911, F6
Possible Homo sapiens genes, matched automatically to the figure's text: GPD1, GPD2, MPC1

Caption: D-LA biosynthetic pathway in engineered S. cerevisiae highlights the key metabolic disruptions examined in this study. The red font with strikethrough indicates the targets for gene disruption, while the red font without strikethrough indicates the target for gene insertion
